MNXR149348: ATP:deoxynucleoside 5'-phosphotransferase

Reaction: ATP + a 2'-deoxyribonucleoside = ADP + a 2'-deoxyribonucleoside 5'-phosphate
Not balanced or not checked.
Compounds:
- ATP (MNXM3; chebi:30616), C10H12N5O13P3, charge -4, SMILES NC1=NC=NC2=C1N=CN2[C@@H]1O[C@H](COP(=O)([O-])OP(=O)([O-])OP(=O)([O-])[O-])[C@@H](O)[C@H]1O
- a 2'-deoxyribonucleoside (MNXM734511; chebi:18274), C5H9O3*, charge 0, SMILES [*][C@H]1C[C@H](O)[C@@H](CO)O1
- ADP (MNXM40333; chebi:456216), C10H12N5O10P2, charge -3, SMILES NC1=NC=NC2=C1N=CN2[C@@H]1O[C@H](COP(=O)([O-])OP(=O)([O-])[O-])[C@@H](O)[C@H]1O
- a 2'-deoxyribonucleoside 5'-phosphate (MNXM6057; chebi:65317), C5H8O6P*, charge -2, SMILES [*][C@H]1C[C@H](O)[C@@H](COP(=O)([O-])[O-])O1
EC numbers: 2.7.1.145 (deoxynucleoside kinase)

The same reaction in each source database:
- KEGG R05806 (ATP:deoxynucleoside 5'-phosphotransferase): ATP + Deoxynucleoside <=> ADP + Deoxynucleoside 5'-phosphate
- MetaCyc 2.7.1.145-RXN: a 2'-deoxyribonucleoside + ATP => a 2'-deoxyribonucleoside 5'-monophosphate + ADP + H+
- Rhea 12140: a 2'-deoxyribonucleoside + ATP = a 2'-deoxyribonucleoside 5'-phosphate + ADP + H(+)
